Candidate Homo sapiens genes, from OCR of the figure and alias matching: CS, GAL, CHST15
Candidate Mus musculus genes, from OCR of the figure and alias matching: Cs, Gal, Chst15

Caption: STNM01 blocks the glycosaminoglycan synthesis pathway through RNA-induced silencing complex (RISC) activation. Chondroitin sulfate (CS)-E is a matrix glycosaminoglycan (GAG), a linear polysaccharide composed of a repeating disaccharide unit containing D-glucuronic acid (GlcA) and N-acetyl-D-galactosamine (GalNAc), whose 4- and 6-positions are sulfated. Carbohydrate sulfotransferase 15 (CHST15) is a type-2 transmembrane Golgi protein that transfers sulfate to position 6 of GalNAc (4SO4) residues of CS-A to yield CS-E.
Paper: The Clinical Potential of Oligonucleotide Therapeutics against Pancreatic Cancer. Kazuki Takakura, et al. Int J Mol Sci. 2019 Jul;20(13):3331. PMC6651255, F2
Pathway figure: STNM01 blocks the glycosaminoglycan synthesis pathway through RNA-induced silencing complex (RISC) activation
